Curated chemical-gene interactions, Comparative Toxicogenomics Database
Organism: Caenorhabditis elegans

Interactions in context:
- [the compound results in increased abundance of Particulate Matter] which results in increased expression of ABF-2 mRNA (PMID 30828708)
- [the compound results in increased abundance of Particulate Matter] which results in decreased expression of AIP-1 mRNA (PMID 30828708)
- [the compound results in increased abundance of Particulate Matter] which results in decreased expression of APL-1 mRNA (PMID 30828708)
- [the compound results in increased abundance of Particulate Matter] which results in increased expression of CDR-1 mRNA (PMID 30828708)
- [the compound results in increased abundance of Particulate Matter] which results in decreased expression of DAF-12 mRNA (PMID 30828708)
- [the compound results in increased abundance of Particulate Matter] which results in decreased expression of DAF-2 mRNA (PMID 30828708)
- [the compound results in increased abundance of Particulate Matter] which results in decreased expression of DAF-7 mRNA (PMID 30828708)
- SKN-1 protein affects the reaction [[the compound results in increased abundance of Particulate Matter] which results in increased expression of GST-4 mRNA] (PMID 30828708)
- [the compound results in increased abundance of Particulate Matter] which results in increased expression of GST-4 mRNA (PMID 30828708)
- [the compound results in increased abundance of Particulate Matter] which results in decreased expression of HSF-1 mRNA (PMID 30828708)
- [the compound results in increased abundance of Particulate Matter] which results in decreased expression of HSP-4 mRNA (PMID 30828708)
- [the compound results in increased abundance of Particulate Matter] which results in decreased expression of LRP-1 mRNA (PMID 30828708)
- SKN-1 protein affects the reaction [[the compound results in increased abundance of Particulate Matter] which affects the expression of SEL-12 mRNA] (PMID 30828708)
- [the compound results in increased abundance of Particulate Matter] which affects the expression of SEL-12 mRNA (PMID 30828708)
- [the compound results in increased abundance of Particulate Matter] which results in decreased expression of TOL-1 mRNA (PMID 30828708)
- [the compound results in increased abundance of Particulate Matter] which results in decreased expression of VIT-6 mRNA (PMID 30828708)

Effects on cell and tissue processes:
- SKN-1 protein affects the reaction [[[the compound results in increased abundance of Particulate Matter] which affects larval development] which results in decreased multicellular organism growth] (PMID 30828708)
- [the compound results in increased abundance of Particulate Matter] which affects larval development (PMID 30828708)
- [[the compound results in increased abundance of Particulate Matter] which affects larval development] which results in decreased multicellular organism growth (PMID 30828708)
- [the compound results in increased abundance of Particulate Matter] which results in decreased multicellular organism growth (PMID 30828708)

Compound: Vehicle Emissions (MeSH D001335)
